MNXR145565: murein D,D-endopeptidase (murein3px4p) (periplasm)

Reaction: peptidoglycan dimer with tetrapeptide and tripepetide stems (meso diaminopimelate containing) = a peptidoglycan with D,D tripeptide-tetrapeptide crosslinks  (meso-diaminopimelate containing) + H2O
Not balanced or not checked.
Compounds:
- peptidoglycan dimer with tetrapeptide and tripepetide stems (meso diaminopimelate containing) (MNXM151682; metacycM:CPD0-2274), C71H111N13O40, charge -4, SMILES CC(=O)N[C@@H]1[C@@H](O[C@H](C)C(=O)N[C@@H](C)C(=O)N[C@H](CCC(=O)N[C@@H](CCC[C@@H]([NH3+])C(=O)[O-])C(=O)N[C@H](C)C(=O)[O-])C(=O)[O-])[C@H](O[C@@H]2O[C@H](CO)[C@@H](OC3O[C@H](CO)[C@@H](O[C@@H]4O[C@H](CO)[C@@H](O)[C@H](O)[C@H]4NC(C)=O)[C@H](O[C@H](C)C(=O)N[C@@H](C)C(=O)N[C@H](CCC(=O)N[C@@H](CCC[C@@H]([NH3+])C(=O)[O-])C(=O)[O-])C(=O)[O-])[C@H]3NC(C)=O)[C@H](O)[C@H]2NC(C)=O)[C@@H](CO)O[C@@H]1O
- a peptidoglycan with D,D tripeptide-tetrapeptide crosslinks  (meso-diaminopimelate containing) (MNXM88341; metacycM:CPD0-2273), C71H107N13O40*4, charge -4, SMILES [*]O[C@@H]1O[C@H](CO)[C@@H](O[C@@H]2O[C@H](CO)[C@@H](O[*])[C@H](O)[C@H]2NC(C)=O)[C@H](O[C@H](C)C(=O)N[C@@H](C)C(=O)N[C@H](CCC(=O)N[C@@H](CCC[C@@H](NC(=O)[C@@H](C)NC(=O)[C@H](CCC[C@@H]([NH3+])C(=O)[O-])NC(=O)CC[C@@H](NC(=O)[C@H](C)NC(=O)[C@@H](C)O[C@@H]2[C@@H](NC(C)=O)[C@H](O[*])O[C@H](CO)[C@H]2O[C@@H]2O[C@H](CO)[C@@H](O[*])[C@H](O)[C@H]2NC(C)=O)C(=O)[O-])C(=O)[O-])C(=O)[O-])C(=O)[O-])[C@H]1NC(C)=O
- H2O (WATER; mnx:WATER), H2O, charge 0, SMILES [H]O[H]

The same reaction in each source database:
- ModelSEED rxn08896 (murein D,D-endopeptidase (murein3px4p) (periplasm); MDDEP2pp; murein D,D-endopeptidase (murein3px4p)): H2O + two disacharide linked murein units, tripeptide crosslinked tetrapeptide (A2pm->D-ala) (middle of chain) = two linked disacharide tetrapeptide and tripeptide murein units (uncrosslinked, middle of chain)
